Pentadecylic acid (cpd16351) in ModelSEED biochemistry

formula C15H29O2, charge -1, mass 241.0; SMILES CCCCCCCCCCCCCCC(=O)[O-]; InChIKey WQEPLUUGTLDZJY-UHFFFAOYSA-M

Synonyms: Pentadecanoic acid; n-Pentadecanoic acid; pentadecanoate; pentadecanoic acid

KEGG C16537; MetaCyc CPD-8462; ChEBI 78795; BiGG ptdca

Formed in:
- H2O + NADP + 4 H+ + 2-trans,6-trans-Farnesal => NADPH + Pentadecylic acid (rxn36331, EC 1.2.1.5)
- H2O + NAD + 4 H+ + 2-trans,6-trans-Farnesal => NADH + Pentadecylic acid (rxn36332, EC 1.2.1.5)
- O2 + (R)-2-hydroxyhexadecanoate => H2O + CO2 + Pentadecylic acid (rxn55252)
Consumed in:
- NADPH + Pentadecylic acid => H2O + NADP + 6 H+ + artemisinic aldehyde (rxn36510, EC 1.2.1.5)
- NADH + Pentadecylic acid => H2O + NAD + 6 H+ + artemisinic aldehyde (rxn36511, EC 1.2.1.5)
- NADPH + Pentadecylic acid => H2O + NADP + 4 H+ + (11R)-dihydroartemisinic aldehyde (rxn36512, EC 1.2.1.5)
- NADH + Pentadecylic acid => H2O + NAD + 4 H+ + (11R)-dihydroartemisinic aldehyde (rxn36513, EC 1.2.1.5)
- ATP + CoA + Pentadecylic acid <=> PPi + AMP + pentadecanoyl-CoA (rxn51850)